Organism: Xenopus tropicalis (Western clawed frog) (Silurana tropicalis)

Sub-pathway: L-kynurenine from L-tryptophan
Step 1 of 2: Tryptophan 2,3-dioxygenase, gene tdo2, UniProt Q5EBG2, EC 1.13.11.11
  L-tryptophan + O2 = N-formyl-L-kynurenine [RHEA:24536]
  Cofactors: heme
  Function: Heme-dependent dioxygenase that catalyzes the oxidative cleavage of the L-tryptophan (L-Trp) pyrrole ring and converts L-tryptophan to N-formyl-L-kynurenine. Catalyzes the oxidative cleavage of the indole moiety.
  Evidence for the pathway: by sequence model

Pathway: L-tryptophan degradation via kynurenine pathway (amino-acid degradation) in Xenopus tropicalis (Western clawed frog) (Silurana tropicalis).
